Organism: Streptococcus pyogenes serotype M18 (strain MGAS8232)

Member: Thymidylate synthase, gene thyA (spyM18_0943), UniProt Q8P1D1, EC 2.1.1.45
  dUMP + (6R)-5,10-methylene-5,6,7,8-tetrahydrofolate = 7,8-dihydrofolate + dTMP [RHEA:12104]
  Location: Cytoplasm
  Function: Catalyzes the reductive methylation of 2'-deoxyuridine-5'-monophosphate (dUMP) to 2'-deoxythymidine-5'-monophosphate (dTMP) while utilizing 5,10-methylenetetrahydrofolate (mTHF) as the methyl donor and reductant in the reaction, yielding dihydrofolate (DHF) as a by-product. This enzymatic reaction provides an intracellular de novo source of dTMP, an essential precursor for DNA biosynthesis.
  Evidence for the pathway: by sequence model

Pathway: dTTP biosynthesis (pyrimidine metabolism) in Streptococcus pyogenes serotype M18 (strain MGAS8232).
